Glycerophospholipid metabolism in Mycobacterium tuberculosis (strain CDC 1551 / Oshkosh)

Class: Membrane lipid metabolism

Member: Glycerol-3-phosphate dehydrogenase [NAD(P)+] 1, gene gpsA1 (MT0590), UniProt P9WN74, EC 1.1.1.94
  dihydroxyacetone phosphate + NADH + H(+) => sn-glycerol 3-phosphate + NAD(+) [RHEA:11092]
  dihydroxyacetone phosphate + NADPH + H(+) => sn-glycerol 3-phosphate + NADP(+) [RHEA:11096]
  Location: Cytoplasm
  Evidence for the pathway: by sequence model
Member: Glycerol-3-phosphate dehydrogenase [NAD(P)+] 2, gene gpsA2 (MT3060), UniProt P9WN76, EC 1.1.1.94
  dihydroxyacetone phosphate + NADH + H(+) => sn-glycerol 3-phosphate + NAD(+) [RHEA:11092]
  dihydroxyacetone phosphate + NADPH + H(+) => sn-glycerol 3-phosphate + NADP(+) [RHEA:11096]
  Location: Cytoplasm
  Function: Catalyzes the reduction of the glycolytic intermediate dihydroxyacetone phosphate (DHAP) to sn-glycerol 3-phosphate (G3P), the key precursor for phospholipid synthesis.
  Evidence for the pathway: by sequence model
